Pathway figure: Untangling the Role of TREM2 in Conjugation with Microglia in Neuronal Dysfunction: A Hypothesis on a Novel Pathway in the Pathophysiology of Alzheimer’s Disease
Paper: Untangling the Role of TREM2 in Conjugation with Microglia in Neuronal Dysfunction: A Hypothesis on a Novel Pathway in the Pathophysiology of Alzheimer’s Disease. SK Chand Basha, et al. J Alzheimers Dis. 2023;94(Suppl 1):S319-S333. PMC10473115, F4
Text mining of the figure suggests these Homo sapiens genes: TREM2, PLCG2, DAP, SYK

Caption: Hypothetical mechanism of amelioratory role of TREM2 microglial receptors in Amyloid β degradation in Alzheimer’s disease. TREM2, Triggering receptor expressed on myeloid cells 2; DAP 12 and 10, DNAX activation proteins 12 and 10; ITAM, Immunoreceptor tyrosine based activation motif; YINM, tyrosine-isoleucine-asparagine-methionine; SYK, Spleen tyrosine kinase; PI3K, Phosphatidyl inositol 3-kinase; PLCγ2, Phosphatidyl inositol specific phospholipase Cγ2
